caveolin 1
KEGG ortholog K06278
Symbol: CAV1

## Pathways
  Endocytosis (map04144)
  Focal adhesion (map04510)
  Prion disease (map05020)
  Bacterial invasion of epithelial cells (map05100)
  Proteoglycans in cancer (map05205)
  Viral myocarditis (map05416)
  Fluid shear stress and atherosclerosis (map05418)

## Diseases
  Congenital generalized lipodystrophy (H00419)
  Familial partial lipodystrophy (H00420)
  Primary pulmonary hypertension (H01619)
  Pulmonary arterial hypertension (H01621)

## Functional classification
  KEGG Orthology (KO) > Brite Hierarchies > Protein families: genetic information processing > Membrane trafficking
  Membrane trafficking > Endocytosis > Lipid raft mediated endocytosis > Caveolin-mediated endocytosis

## Genes in model organisms
  Homo sapiens (human): CAV1
  Mus musculus (house mouse): Cav1
  Caenorhabditis elegans (nematode): cav-1
  Rattus norvegicus (rat): Cav1
  Danio rerio (zebrafish): cav1

## References
  Vargas L et al. Functional interaction of caveolin-1 with Bruton's tyrosine kinase and Bmx. J Biol Chem 277:9351-7 (2002) doi:10.1074/jbc.M108537200
  Glenney JR Jr. The sequence of human caveolin reveals identity with VIP21, a component of transport vesicles. FEBS Lett 314:45-8 (1992) PMID:1360410
